MNXR144153: reaction in the MetaNetX namespace

Reaction: a reduced two electron carrier + (5Z,8Z,11Z,14Z,17Z)-eicosapentaenoate + O2 = (18R)-hydroxy-(5Z,8Z,11Z,14Z,16E)-eicosapentaenoate + Acceptor + H2O
Not balanced or not checked.
EC numbers: 1.14.99

The same reaction in each source database:
- MetaCyc RXN66-494: (5Z,8Z,11Z,14Z,17Z)-icosapentaenoate + dioxygen + a reduced two electron carrier => 18(R)-HEPE + H2O + an oxidized electron carrier
- ModelSEED rxn40836: O2 + Eicosapentaenoic acid + Donor-H2 = H2O + 18R-HEPE + Acceptor
